MNXR154371: D-alanine--[D-alanyl carrier protein] ligase

Reaction: D-alanyl-[D-alanyl carrier protein] (MNXM1092535) + diphosphate (MNXM11) + AMP (MNXM728294) = D-alanine (MNXM1105731) + ATP (MNXM3) + acyl carrier protein
Not balanced or not checked.
Compounds:
- D-alanyl-[D-alanyl carrier protein] (MNXM1092535; biggM:alaACP)
- diphosphate (MNXM11; chebi:33019), HO7P2, charge -3, SMILES [H]OP(=O)([O-])OP(=O)([O-])[O-]
- AMP (MNXM728294; chebi:456215), C10H12N5O7P, charge -2, SMILES NC1=NC=NC2=C1N=CN2[C@@H]1O[C@H](COP(=O)([O-])[O-])[C@@H](O)[C@H]1O
- D-alanine (MNXM1105731; chebi:57416), C3H7NO2, charge 0, SMILES C[C@@H]([NH3+])C(=O)[O-]
- ATP (MNXM3; chebi:30616), C10H12N5O13P3, charge -4, SMILES NC1=NC=NC2=C1N=CN2[C@@H]1O[C@H](COP(=O)([O-])OP(=O)([O-])OP(=O)([O-])[O-])[C@@H](O)[C@H]1O
- acyl carrier protein (named as in the source reaction)

The same reaction in each source database:
- BiGG ACPAL (D-alanine--[D-alanyl carrier protein] ligase): AMP C10H12N5O7P + Diphosphate + D-alanyl-[D-alanyl carrier protein] = Acyl carrier protein + D-Alanine + ATP C10H12N5O13P3
